CREB3L4 (Homo sapiens): relations recorded in Comparative Toxicogenomics Database
Gene-to-gene relations here were derived automatically, often by joining two papers through a shared chemical. They need not mean that one gene acts on the other.

CREB3L4 has its expression controlled by NOG [PMID 27188386].
CREB3L4 is affected by 17beta-estradiol [PMID 23019147, 31614463]; 17beta-hydroxy-5alpha-androstan-3-one [PMID 29581250]; 2,3,7,8-tetrachlorodibenzodioxine [PMID 29704546]; CH-223191 [PMID 29704546]; Copper [PMID 30911355]; Resveratrol [PMID 19167446]; acrylamide [PMID 32763439]; aflatoxin B1 [PMID 22100608]; atrazine [PMID 22378314]; carbamazepine [PMID 24752500, 25979313]; chelator [PMID 30911355]; copper(II) sulfate [PMID 19549813]; coumestrol [PMID 19167446]; diclofenac [PMID 24752500]; dorsomorphin [PMID 27188386]; formaldehyde [PMID 23649840]; hydrogen peroxide [PMID 20044591]; iron dichloride [PMID 35984750]; methyl methanesulfonate [PMID 23649840]; methylmercury chloride [PMID 28001369]; nickel atom [PMID 24768652, 25583101]; phenylmercury acetate [PMID 26272509, 27188386]; sunitinib [PMID 31533062]; tunicamycin [PMID 29453283]; urethane [PMID 28818685].
CREB3L4 is affected by valproic acid [PMID 17963808, 23179753, 25979313, 27188386, 28001369, 29154799 and 1 more].